Organism: Bos taurus

Pathways
Cardiolipin Biosynthesis CL(16:1(9Z)/22:6(4Z,7Z,10Z,13Z,16Z,19Z)/22:5(4Z,7Z,10Z,13Z,16Z)/22:6(4Z,7Z,10Z,13Z,16Z,19Z)) (SMP0078112); Cardiolipin Biosynthesis CL(16:1(9Z)/22:6(4Z,7Z,10Z,13Z,16Z,19Z)/22:5(7Z,10Z,13Z,16Z,19Z)/16:1(9Z)) (SMP0078113); Cardiolipin Biosynthesis CL(16:1(9Z)/22:6(4Z,7Z,10Z,13Z,16Z,19Z)/22:5(7Z,10Z,13Z,16Z,19Z)/22:5(4Z,7Z,10Z,13Z,16Z)) (SMP0078114); Cardiolipin Biosynthesis CL(16:1(9Z)/22:6(4Z,7Z,10Z,13Z,16Z,19Z)/22:5(7Z,10Z,13Z,16Z,19Z)/22:5(7Z,10Z,13Z,16Z,19Z)) (SMP0078115); Cardiolipin Biosynthesis CL(16:1(9Z)/22:6(4Z,7Z,10Z,13Z,16Z,19Z)/22:5(7Z,10Z,13Z,16Z,19Z)/22:6(4Z,7Z,10Z,13Z,16Z,19Z)) (SMP0078116); Cardiolipin Biosynthesis CL(16:1(9Z)/22:6(4Z,7Z,10Z,13Z,16Z,19Z)/22:6(4Z,7Z,10Z,13Z,16Z,19Z)/16:0) (SMP0078117); Cardiolipin Biosynthesis CL(16:1(9Z)/22:6(4Z,7Z,10Z,13Z,16Z,19Z)/22:6(4Z,7Z,10Z,13Z,16Z,19Z)/16:1(9Z)) (SMP0078118); Cardiolipin Biosynthesis CL(16:1(9Z)/22:6(4Z,7Z,10Z,13Z,16Z,19Z)/22:6(4Z,7Z,10Z,13Z,16Z,19Z)/18:0) (SMP0078119); Cardiolipin Biosynthesis CL(16:1(9Z)/22:6(4Z,7Z,10Z,13Z,16Z,19Z)/22:6(4Z,7Z,10Z,13Z,16Z,19Z)/18:1(11Z)) (SMP0078120); Cardiolipin Biosynthesis CL(16:1(9Z)/22:6(4Z,7Z,10Z,13Z,16Z,19Z)/22:6(4Z,7Z,10Z,13Z,16Z,19Z)/18:1(9Z)) (SMP0078121); Cardiolipin Biosynthesis CL(16:1(9Z)/22:6(4Z,7Z,10Z,13Z,16Z,19Z)/22:6(4Z,7Z,10Z,13Z,16Z,19Z)/18:2(9Z,12Z)) (SMP0078122); Cardiolipin Biosynthesis CL(16:1(9Z)/22:6(4Z,7Z,10Z,13Z,16Z,19Z)/22:6(4Z,7Z,10Z,13Z,16Z,19Z)/20:4(5Z,8Z,11Z,14Z)) (SMP0078123); Cardiolipin Biosynthesis CL(16:1(9Z)/22:6(4Z,7Z,10Z,13Z,16Z,19Z)/22:6(4Z,7Z,10Z,13Z,16Z,19Z)/22:5(4Z,7Z,10Z,13Z,16Z)) (SMP0078124); Cardiolipin Biosynthesis CL(16:1(9Z)/22:6(4Z,7Z,10Z,13Z,16Z,19Z)/22:6(4Z,7Z,10Z,13Z,16Z,19Z)/22:5(7Z,10Z,13Z,16Z,19Z)) (SMP0078125); Cardiolipin Biosynthesis CL(16:1(9Z)/22:6(4Z,7Z,10Z,13Z,16Z,19Z)/22:6(4Z,7Z,10Z,13Z,16Z,19Z)/22:6(4Z,7Z,10Z,13Z,16Z,19Z)) (SMP0078126); Cardiolipin Biosynthesis CL(18:0/16:0/16:1(9Z)/16:0) (SMP0078127); Cardiolipin Biosynthesis CL(18:0/16:0/16:1(9Z)/16:1(9Z)) (SMP0078128); Cardiolipin Biosynthesis CL(18:0/16:0/16:1(9Z)/18:0) (SMP0078129); Cardiolipin Biosynthesis CL(18:0/16:0/18:0/16:0) (SMP0078130); Cardiolipin Biosynthesis CL(18:0/16:0/18:0/16:1(9Z)) (SMP0078131); Cardiolipin Biosynthesis CL(18:0/16:0/18:0/18:0) (SMP0078132); Cardiolipin Biosynthesis CL(18:0/16:0/18:0/18:1(11Z)) (SMP0078133); Cardiolipin Biosynthesis CL(18:0/16:0/18:0/18:1(9Z)) (SMP0078134); Cardiolipin Biosynthesis CL(18:0/16:0/18:0/18:2(9Z,12Z)) (SMP0078135); Cardiolipin Biosynthesis CL(18:0/16:0/18:0/20:4(5Z,8Z,11Z,14Z)) (SMP0078136); Cardiolipin Biosynthesis CL(18:0/16:0/18:0/22:5(4Z,7Z,10Z,13Z,16Z)) (SMP0078137); Cardiolipin Biosynthesis CL(18:0/16:0/18:0/22:5(7Z,10Z,13Z,16Z,19Z)) (SMP0078138); Cardiolipin Biosynthesis CL(18:0/16:0/18:0/22:6(4Z,7Z,10Z,13Z,16Z,19Z)) (SMP0078139); Cardiolipin Biosynthesis CL(18:0/16:0/18:1(11Z)/16:0) (SMP0078140); Cardiolipin Biosynthesis CL(18:0/16:0/18:1(11Z)/18:0) (SMP0078141); Cardiolipin Biosynthesis CL(18:0/16:0/18:1(11Z)/18:1(11Z)) (SMP0078142); Cardiolipin Biosynthesis CL(18:0/16:0/18:1(11Z)/18:1(9Z)) (SMP0078143); Cardiolipin Biosynthesis CL(18:0/16:0/18:1(9Z)/16:0) (SMP0078144); Cardiolipin Biosynthesis CL(18:0/16:0/18:1(9Z)/18:0) (SMP0078145); Cardiolipin Biosynthesis CL(18:0/16:0/18:1(9Z)/18:1(11Z)) (SMP0078146); Cardiolipin Biosynthesis CL(18:0/16:0/18:1(9Z)/18:1(9Z)) (SMP0078147); Cardiolipin Biosynthesis CL(18:0/16:0/18:2(9Z,12Z)/16:0) (SMP0078148); Cardiolipin Biosynthesis CL(18:0/16:0/18:2(9Z,12Z)/18:0) (SMP0078149); Cardiolipin Biosynthesis CL(18:0/16:0/18:2(9Z,12Z)/18:2(9Z,12Z)) (SMP0078150); Cardiolipin Biosynthesis CL(18:0/16:0/20:4(5Z,8Z,11Z,14Z)/16:0) (SMP0078151); Cardiolipin Biosynthesis CL(18:0/16:0/20:4(5Z,8Z,11Z,14Z)/18:0) (SMP0078152); Cardiolipin Biosynthesis CL(18:0/16:0/20:4(5Z,8Z,11Z,14Z)/20:4(5Z,8Z,11Z,14Z)) (SMP0078153); Cardiolipin Biosynthesis CL(18:0/16:0/22:5(4Z,7Z,10Z,13Z,16Z)/16:0) (SMP0078154); Cardiolipin Biosynthesis CL(18:0/16:0/22:5(4Z,7Z,10Z,13Z,16Z)/18:0) (SMP0078155); Cardiolipin Biosynthesis CL(18:0/16:0/22:5(4Z,7Z,10Z,13Z,16Z)/22:5(4Z,7Z,10Z,13Z,16Z)) (SMP0078156); Cardiolipin Biosynthesis CL(18:0/16:0/22:5(4Z,7Z,10Z,13Z,16Z)/22:5(7Z,10Z,13Z,16Z,19Z)) (SMP0078157); Cardiolipin Biosynthesis CL(18:0/16:0/22:5(7Z,10Z,13Z,16Z,19Z)/16:0) (SMP0078158); Cardiolipin Biosynthesis CL(18:0/16:0/22:5(7Z,10Z,13Z,16Z,19Z)/18:0) (SMP0078159); Cardiolipin Biosynthesis CL(18:0/16:0/22:5(7Z,10Z,13Z,16Z,19Z)/22:5(4Z,7Z,10Z,13Z,16Z)) (SMP0078160); Cardiolipin Biosynthesis CL(18:0/16:0/22:5(7Z,10Z,13Z,16Z,19Z)/22:5(7Z,10Z,13Z,16Z,19Z)) (SMP0078161); Cardiolipin Biosynthesis CL(18:0/16:0/22:6(4Z,7Z,10Z,13Z,16Z,19Z)/16:0) (SMP0078162); Cardiolipin Biosynthesis CL(18:0/16:0/22:6(4Z,7Z,10Z,13Z,16Z,19Z)/18:0) (SMP0078163); Cardiolipin Biosynthesis CL(18:0/16:0/22:6(4Z,7Z,10Z,13Z,16Z,19Z)/22:6(4Z,7Z,10Z,13Z,16Z,19Z)) (SMP0078164); Cardiolipin Biosynthesis CL(18:0/16:1(9Z)/16:1(9Z)/16:0) (SMP0078165); Cardiolipin Biosynthesis CL(18:0/16:1(9Z)/16:1(9Z)/16:1(9Z)) (SMP0078166); Cardiolipin Biosynthesis CL(18:0/16:1(9Z)/16:1(9Z)/18:0) (SMP0078167); Cardiolipin Biosynthesis CL(18:0/16:1(9Z)/16:1(9Z)/18:1(11Z)) (SMP0078168); Cardiolipin Biosynthesis CL(18:0/16:1(9Z)/16:1(9Z)/18:1(9Z)) (SMP0078169); Cardiolipin Biosynthesis CL(18:0/16:1(9Z)/16:1(9Z)/18:2(9Z,12Z)) (SMP0078170); Cardiolipin Biosynthesis CL(18:0/16:1(9Z)/16:1(9Z)/20:4(5Z,8Z,11Z,14Z)) (SMP0078171); Cardiolipin Biosynthesis CL(18:0/16:1(9Z)/16:1(9Z)/22:5(4Z,7Z,10Z,13Z,16Z)) (SMP0078172); Cardiolipin Biosynthesis CL(18:0/16:1(9Z)/16:1(9Z)/22:5(7Z,10Z,13Z,16Z,19Z)) (SMP0078173); Cardiolipin Biosynthesis CL(18:0/16:1(9Z)/16:1(9Z)/22:6(4Z,7Z,10Z,13Z,16Z,19Z)) (SMP0078174); Cardiolipin Biosynthesis CL(18:0/16:1(9Z)/18:0/16:1(9Z)) (SMP0078175); Cardiolipin Biosynthesis CL(18:0/16:1(9Z)/18:0/18:1(11Z)) (SMP0078176); Cardiolipin Biosynthesis CL(18:0/16:1(9Z)/18:0/18:1(9Z)) (SMP0078177); Cardiolipin Biosynthesis CL(18:0/16:1(9Z)/18:0/18:2(9Z,12Z)) (SMP0078178); Cardiolipin Biosynthesis CL(18:0/16:1(9Z)/18:0/20:4(5Z,8Z,11Z,14Z)) (SMP0078179); Cardiolipin Biosynthesis CL(18:0/16:1(9Z)/18:0/22:5(4Z,7Z,10Z,13Z,16Z)) (SMP0078180); Cardiolipin Biosynthesis CL(18:0/16:1(9Z)/18:0/22:5(7Z,10Z,13Z,16Z,19Z)) (SMP0078181); Cardiolipin Biosynthesis CL(18:0/16:1(9Z)/18:0/22:6(4Z,7Z,10Z,13Z,16Z,19Z)) (SMP0078182); Cardiolipin Biosynthesis CL(18:0/16:1(9Z)/18:1(11Z)/16:1(9Z)) (SMP0078183); Cardiolipin Biosynthesis CL(18:0/16:1(9Z)/18:1(11Z)/18:0) (SMP0078184); Cardiolipin Biosynthesis CL(18:0/16:1(9Z)/18:1(11Z)/18:1(11Z)) (SMP0078185); Cardiolipin Biosynthesis CL(18:0/16:1(9Z)/18:1(11Z)/18:1(9Z)) (SMP0078186); Cardiolipin Biosynthesis CL(18:0/16:1(9Z)/18:1(9Z)/16:1(9Z)) (SMP0078187); Cardiolipin Biosynthesis CL(18:0/16:1(9Z)/18:1(9Z)/18:0) (SMP0078188); Cardiolipin Biosynthesis CL(18:0/16:1(9Z)/18:1(9Z)/18:1(11Z)) (SMP0078189); Cardiolipin Biosynthesis CL(18:0/16:1(9Z)/18:1(9Z)/18:1(9Z)) (SMP0078190); Cardiolipin Biosynthesis CL(18:0/16:1(9Z)/18:2(9Z,12Z)/16:1(9Z)) (SMP0078191); Cardiolipin Biosynthesis CL(18:0/16:1(9Z)/18:2(9Z,12Z)/18:0) (SMP0078192); Cardiolipin Biosynthesis CL(18:0/16:1(9Z)/18:2(9Z,12Z)/18:2(9Z,12Z)) (SMP0078193); Cardiolipin Biosynthesis CL(18:0/16:1(9Z)/20:4(5Z,8Z,11Z,14Z)/16:1(9Z)) (SMP0078194); Cardiolipin Biosynthesis CL(18:0/16:1(9Z)/20:4(5Z,8Z,11Z,14Z)/18:0) (SMP0078195); Cardiolipin Biosynthesis CL(18:0/16:1(9Z)/20:4(5Z,8Z,11Z,14Z)/20:4(5Z,8Z,11Z,14Z)) (SMP0078196); Cardiolipin Biosynthesis CL(18:0/16:1(9Z)/22:5(4Z,7Z,10Z,13Z,16Z)/16:1(9Z)) (SMP0078197); Cardiolipin Biosynthesis CL(18:0/16:1(9Z)/22:5(4Z,7Z,10Z,13Z,16Z)/18:0) (SMP0078198); Cardiolipin Biosynthesis CL(18:0/16:1(9Z)/22:5(4Z,7Z,10Z,13Z,16Z)/22:5(4Z,7Z,10Z,13Z,16Z)) (SMP0078199); Cardiolipin Biosynthesis CL(18:0/16:1(9Z)/22:5(4Z,7Z,10Z,13Z,16Z)/22:5(7Z,10Z,13Z,16Z,19Z)) (SMP0078200); Cardiolipin Biosynthesis CL(18:0/16:1(9Z)/22:5(7Z,10Z,13Z,16Z,19Z)/16:1(9Z)) (SMP0078201); Cardiolipin Biosynthesis CL(18:0/16:1(9Z)/22:5(7Z,10Z,13Z,16Z,19Z)/18:0) (SMP0078202); Cardiolipin Biosynthesis CL(18:0/16:1(9Z)/22:5(7Z,10Z,13Z,16Z,19Z)/22:5(4Z,7Z,10Z,13Z,16Z)) (SMP0078203); Cardiolipin Biosynthesis CL(18:0/16:1(9Z)/22:5(7Z,10Z,13Z,16Z,19Z)/22:5(7Z,10Z,13Z,16Z,19Z)) (SMP0078204); Cardiolipin Biosynthesis CL(18:0/16:1(9Z)/22:6(4Z,7Z,10Z,13Z,16Z,19Z)/16:1(9Z)) (SMP0078205); Cardiolipin Biosynthesis CL(18:0/16:1(9Z)/22:6(4Z,7Z,10Z,13Z,16Z,19Z)/18:0) (SMP0078206); Cardiolipin Biosynthesis CL(18:0/16:1(9Z)/22:6(4Z,7Z,10Z,13Z,16Z,19Z)/22:6(4Z,7Z,10Z,13Z,16Z,19Z)) (SMP0078207); Cardiolipin Biosynthesis CL(18:0/18:0/16:1(9Z)/16:0) (SMP0078208); Cardiolipin Biosynthesis CL(18:0/18:0/16:1(9Z)/16:1(9Z)) (SMP0078209); Cardiolipin Biosynthesis CL(18:0/18:0/16:1(9Z)/18:0) (SMP0078210); Cardiolipin Biosynthesis CL(18:0/18:0/16:1(9Z)/18:1(11Z)) (SMP0078211); Cardiolipin Biosynthesis CL(18:0/18:0/16:1(9Z)/18:1(9Z)) (SMP0078212); Cardiolipin Biosynthesis CL(18:0/18:0/16:1(9Z)/18:2(9Z,12Z)) (SMP0078213); Cardiolipin Biosynthesis CL(18:0/18:0/16:1(9Z)/20:4(5Z,8Z,11Z,14Z)) (SMP0078214); Cardiolipin Biosynthesis CL(18:0/18:0/16:1(9Z)/22:5(4Z,7Z,10Z,13Z,16Z)) (SMP0078215); Cardiolipin Biosynthesis CL(18:0/18:0/16:1(9Z)/22:5(7Z,10Z,13Z,16Z,19Z)) (SMP0078216); Cardiolipin Biosynthesis CL(18:0/18:0/16:1(9Z)/22:6(4Z,7Z,10Z,13Z,16Z,19Z)) (SMP0078217); Cardiolipin Biosynthesis CL(18:0/18:0/18:0/16:1(9Z)) (SMP0078218); Cardiolipin Biosynthesis CL(18:0/18:0/18:0/18:0) (SMP0078219); Cardiolipin Biosynthesis CL(18:0/18:0/18:0/18:1(11Z)) (SMP0078220); Cardiolipin Biosynthesis CL(18:0/18:0/18:0/18:1(9Z)) (SMP0078221); Cardiolipin Biosynthesis CL(18:0/18:0/18:0/18:2(9Z,12Z)) (SMP0078222); Cardiolipin Biosynthesis CL(18:0/18:0/18:0/20:4(5Z,8Z,11Z,14Z)) (SMP0078223); Cardiolipin Biosynthesis CL(18:0/18:0/18:0/22:5(4Z,7Z,10Z,13Z,16Z)) (SMP0078224); Cardiolipin Biosynthesis CL(18:0/18:0/18:0/22:5(7Z,10Z,13Z,16Z,19Z)) (SMP0078225); Cardiolipin Biosynthesis CL(18:0/18:0/18:0/22:6(4Z,7Z,10Z,13Z,16Z,19Z)) (SMP0078226); Cardiolipin Biosynthesis CL(18:0/18:0/18:1(11Z)/16:0) (SMP0078227); Cardiolipin Biosynthesis CL(18:0/18:0/18:1(11Z)/16:1(9Z)) (SMP0078228); Cardiolipin Biosynthesis CL(18:0/18:0/18:1(11Z)/18:0) (SMP0078229); Cardiolipin Biosynthesis CL(18:0/18:0/18:1(11Z)/18:1(11Z)) (SMP0078230); Cardiolipin Biosynthesis CL(18:0/18:0/18:1(11Z)/18:1(9Z)) (SMP0078231); Cardiolipin Biosynthesis CL(18:0/18:0/18:1(11Z)/18:2(9Z,12Z)) (SMP0078232); Cardiolipin Biosynthesis CL(18:0/18:0/18:1(11Z)/20:4(5Z,8Z,11Z,14Z)) (SMP0078233); Cardiolipin Biosynthesis CL(18:0/18:0/18:1(11Z)/22:5(4Z,7Z,10Z,13Z,16Z)) (SMP0078234); Cardiolipin Biosynthesis CL(18:0/18:0/18:1(11Z)/22:5(7Z,10Z,13Z,16Z,19Z)) (SMP0078235); Cardiolipin Biosynthesis CL(18:0/18:0/18:1(11Z)/22:6(4Z,7Z,10Z,13Z,16Z,19Z)) (SMP0078236); Cardiolipin Biosynthesis CL(18:0/18:0/18:1(9Z)/16:0) (SMP0078237); Cardiolipin Biosynthesis CL(18:0/18:0/18:1(9Z)/16:1(9Z)) (SMP0078238); Cardiolipin Biosynthesis CL(18:0/18:0/18:1(9Z)/18:0) (SMP0078239); Cardiolipin Biosynthesis CL(18:0/18:0/18:1(9Z)/18:1(11Z)) (SMP0078240); Cardiolipin Biosynthesis CL(18:0/18:0/18:1(9Z)/18:1(9Z)) (SMP0078241); Cardiolipin Biosynthesis CL(18:0/18:0/18:1(9Z)/18:2(9Z,12Z)) (SMP0078242); Cardiolipin Biosynthesis CL(18:0/18:0/18:1(9Z)/20:4(5Z,8Z,11Z,14Z)) (SMP0078243); Cardiolipin Biosynthesis CL(18:0/18:0/18:1(9Z)/22:5(4Z,7Z,10Z,13Z,16Z)) (SMP0078244); Cardiolipin Biosynthesis CL(18:0/18:0/18:1(9Z)/22:5(7Z,10Z,13Z,16Z,19Z)) (SMP0078245); Cardiolipin Biosynthesis CL(18:0/18:0/18:1(9Z)/22:6(4Z,7Z,10Z,13Z,16Z,19Z)) (SMP0078246); Cardiolipin Biosynthesis CL(18:0/18:0/18:2(9Z,12Z)/16:0) (SMP0078247); Cardiolipin Biosynthesis CL(18:0/18:0/18:2(9Z,12Z)/16:1(9Z)) (SMP0078248); Cardiolipin Biosynthesis CL(18:0/18:0/18:2(9Z,12Z)/18:0) (SMP0078249); Cardiolipin Biosynthesis CL(18:0/18:0/18:2(9Z,12Z)/18:1(11Z)) (SMP0078250); Cardiolipin Biosynthesis CL(18:0/18:0/18:2(9Z,12Z)/18:1(9Z)) (SMP0078251); Cardiolipin Biosynthesis CL(18:0/18:0/18:2(9Z,12Z)/18:2(9Z,12Z)) (SMP0078252); Cardiolipin Biosynthesis CL(18:0/18:0/18:2(9Z,12Z)/20:4(5Z,8Z,11Z,14Z)) (SMP0078253); Cardiolipin Biosynthesis CL(18:0/18:0/18:2(9Z,12Z)/22:5(4Z,7Z,10Z,13Z,16Z)) (SMP0078254); Cardiolipin Biosynthesis CL(18:0/18:0/18:2(9Z,12Z)/22:5(7Z,10Z,13Z,16Z,19Z)) (SMP0078255); Cardiolipin Biosynthesis CL(18:0/18:0/18:2(9Z,12Z)/22:6(4Z,7Z,10Z,13Z,16Z,19Z)) (SMP0078256); Cardiolipin Biosynthesis CL(18:0/18:0/20:4(5Z,8Z,11Z,14Z)/16:0) (SMP0078257); Cardiolipin Biosynthesis CL(18:0/18:0/20:4(5Z,8Z,11Z,14Z)/16:1(9Z)) (SMP0078258); Cardiolipin Biosynthesis CL(18:0/18:0/20:4(5Z,8Z,11Z,14Z)/18:0) (SMP0078259); Cardiolipin Biosynthesis CL(18:0/18:0/20:4(5Z,8Z,11Z,14Z)/18:1(11Z)) (SMP0078260); Cardiolipin Biosynthesis CL(18:0/18:0/20:4(5Z,8Z,11Z,14Z)/18:1(9Z)) (SMP0078261); Cardiolipin Biosynthesis CL(18:0/18:0/20:4(5Z,8Z,11Z,14Z)/18:2(9Z,12Z)) (SMP0078262); Cardiolipin Biosynthesis CL(18:0/18:0/20:4(5Z,8Z,11Z,14Z)/20:4(5Z,8Z,11Z,14Z)) (SMP0078263); Cardiolipin Biosynthesis CL(18:0/18:0/20:4(5Z,8Z,11Z,14Z)/22:5(4Z,7Z,10Z,13Z,16Z)) (SMP0078264); Cardiolipin Biosynthesis CL(18:0/18:0/20:4(5Z,8Z,11Z,14Z)/22:5(7Z,10Z,13Z,16Z,19Z)) (SMP0078265); Cardiolipin Biosynthesis CL(18:0/18:0/20:4(5Z,8Z,11Z,14Z)/22:6(4Z,7Z,10Z,13Z,16Z,19Z)) (SMP0078266); Cardiolipin Biosynthesis CL(18:0/18:0/22:5(4Z,7Z,10Z,13Z,16Z)/16:0) (SMP0078267); Cardiolipin Biosynthesis CL(18:0/18:0/22:5(4Z,7Z,10Z,13Z,16Z)/16:1(9Z)) (SMP0078268); Cardiolipin Biosynthesis CL(18:0/18:0/22:5(4Z,7Z,10Z,13Z,16Z)/18:0) (SMP0078269); Cardiolipin Biosynthesis CL(18:0/18:0/22:5(4Z,7Z,10Z,13Z,16Z)/18:1(11Z)) (SMP0078270); Cardiolipin Biosynthesis CL(18:0/18:0/22:5(4Z,7Z,10Z,13Z,16Z)/18:1(9Z)) (SMP0078271); Cardiolipin Biosynthesis CL(18:0/18:0/22:5(4Z,7Z,10Z,13Z,16Z)/18:2(9Z,12Z)) (SMP0078272); Cardiolipin Biosynthesis CL(18:0/18:0/22:5(4Z,7Z,10Z,13Z,16Z)/20:4(5Z,8Z,11Z,14Z)) (SMP0078273); Cardiolipin Biosynthesis CL(18:0/18:0/22:5(4Z,7Z,10Z,13Z,16Z)/22:5(4Z,7Z,10Z,13Z,16Z)) (SMP0078274); Cardiolipin Biosynthesis CL(18:0/18:0/22:5(4Z,7Z,10Z,13Z,16Z)/22:5(7Z,10Z,13Z,16Z,19Z)) (SMP0078275); Cardiolipin Biosynthesis CL(18:0/18:0/22:5(4Z,7Z,10Z,13Z,16Z)/22:6(4Z,7Z,10Z,13Z,16Z,19Z)) (SMP0078276); Cardiolipin Biosynthesis CL(18:0/18:0/22:5(7Z,10Z,13Z,16Z,19Z)/16:0) (SMP0078277); Cardiolipin Biosynthesis CL(18:0/18:0/22:5(7Z,10Z,13Z,16Z,19Z)/16:1(9Z)) (SMP0078278); Cardiolipin Biosynthesis CL(18:0/18:0/22:5(7Z,10Z,13Z,16Z,19Z)/18:0) (SMP0078279); Cardiolipin Biosynthesis CL(18:0/18:0/22:5(7Z,10Z,13Z,16Z,19Z)/18:1(11Z)) (SMP0078280); Cardiolipin Biosynthesis CL(18:0/18:0/22:5(7Z,10Z,13Z,16Z,19Z)/18:1(9Z)) (SMP0078281); Cardiolipin Biosynthesis CL(18:0/18:0/22:5(7Z,10Z,13Z,16Z,19Z)/18:2(9Z,12Z)) (SMP0078282); Cardiolipin Biosynthesis CL(18:0/18:0/22:5(7Z,10Z,13Z,16Z,19Z)/20:4(5Z,8Z,11Z,14Z)) (SMP0078283); Cardiolipin Biosynthesis CL(18:0/18:0/22:5(7Z,10Z,13Z,16Z,19Z)/22:5(4Z,7Z,10Z,13Z,16Z)) (SMP0078284); Cardiolipin Biosynthesis CL(18:0/18:0/22:5(7Z,10Z,13Z,16Z,19Z)/22:5(7Z,10Z,13Z,16Z,19Z)) (SMP0078285); Cardiolipin Biosynthesis CL(18:0/18:0/22:5(7Z,10Z,13Z,16Z,19Z)/22:6(4Z,7Z,10Z,13Z,16Z,19Z)) (SMP0078286); Cardiolipin Biosynthesis CL(18:0/18:0/22:6(4Z,7Z,10Z,13Z,16Z,19Z)/16:0) (SMP0078287); Cardiolipin Biosynthesis CL(18:0/18:0/22:6(4Z,7Z,10Z,13Z,16Z,19Z)/16:1(9Z)) (SMP0078288); Cardiolipin Biosynthesis CL(18:0/18:0/22:6(4Z,7Z,10Z,13Z,16Z,19Z)/18:0) (SMP0078289); Cardiolipin Biosynthesis CL(18:0/18:0/22:6(4Z,7Z,10Z,13Z,16Z,19Z)/18:1(11Z)) (SMP0078290); Cardiolipin Biosynthesis CL(18:0/18:0/22:6(4Z,7Z,10Z,13Z,16Z,19Z)/18:1(9Z)) (SMP0078291); Cardiolipin Biosynthesis CL(18:0/18:0/22:6(4Z,7Z,10Z,13Z,16Z,19Z)/18:2(9Z,12Z)) (SMP0078292); Cardiolipin Biosynthesis CL(18:0/18:0/22:6(4Z,7Z,10Z,13Z,16Z,19Z)/20:4(5Z,8Z,11Z,14Z)) (SMP0078293); Cardiolipin Biosynthesis CL(18:0/18:0/22:6(4Z,7Z,10Z,13Z,16Z,19Z)/22:5(4Z,7Z,10Z,13Z,16Z)) (SMP0078294); Cardiolipin Biosynthesis CL(18:0/18:0/22:6(4Z,7Z,10Z,13Z,16Z,19Z)/22:5(7Z,10Z,13Z,16Z,19Z)) (SMP0078295); Cardiolipin Biosynthesis CL(18:0/18:0/22:6(4Z,7Z,10Z,13Z,16Z,19Z)/22:6(4Z,7Z,10Z,13Z,16Z,19Z)) (SMP0078296); Cardiolipin Biosynthesis CL(18:0/18:1(11Z)/16:1(9Z)/16:1(9Z)) (SMP0078297); Cardiolipin Biosynthesis CL(18:0/18:1(11Z)/16:1(9Z)/18:0) (SMP0078298); Cardiolipin Biosynthesis CL(18:0/18:1(11Z)/16:1(9Z)/18:1(11Z)) (SMP0078299); Cardiolipin Biosynthesis CL(18:0/18:1(11Z)/16:1(9Z)/18:1(9Z)) (SMP0078300); Cardiolipin Biosynthesis CL(18:0/18:1(11Z)/18:0/18:1(11Z)) (SMP0078301); Cardiolipin Biosynthesis CL(18:0/18:1(11Z)/18:0/18:1(9Z)) (SMP0078302); Cardiolipin Biosynthesis CL(18:0/18:1(11Z)/18:0/18:2(9Z,12Z)) (SMP0078303); Cardiolipin Biosynthesis CL(18:0/18:1(11Z)/18:0/20:4(5Z,8Z,11Z,14Z)) (SMP0078304); Cardiolipin Biosynthesis CL(18:0/18:1(11Z)/18:0/22:5(4Z,7Z,10Z,13Z,16Z)) (SMP0078305); Cardiolipin Biosynthesis CL(18:0/18:1(11Z)/18:0/22:5(7Z,10Z,13Z,16Z,19Z)) (SMP0078306); Cardiolipin Biosynthesis CL(18:0/18:1(11Z)/18:0/22:6(4Z,7Z,10Z,13Z,16Z,19Z)) (SMP0078307); Cardiolipin Biosynthesis CL(18:0/18:1(11Z)/18:1(11Z)/16:0) (SMP0078308); Cardiolipin Biosynthesis CL(18:0/18:1(11Z)/18:1(11Z)/16:1(9Z)) (SMP0078309); Cardiolipin Biosynthesis CL(18:0/18:1(11Z)/18:1(11Z)/18:0) (SMP0078310); Cardiolipin Biosynthesis CL(18:0/18:1(11Z)/18:1(11Z)/18:1(11Z)) (SMP0078311); Cardiolipin Biosynthesis CL(18:0/18:1(11Z)/18:1(11Z)/18:1(9Z)) (SMP0078312); Cardiolipin Biosynthesis CL(18:0/18:1(11Z)/18:1(11Z)/18:2(9Z,12Z)) (SMP0078313); Cardiolipin Biosynthesis CL(18:0/18:1(11Z)/18:1(11Z)/20:4(5Z,8Z,11Z,14Z)) (SMP0078314); Cardiolipin Biosynthesis CL(18:0/18:1(11Z)/18:1(11Z)/22:5(4Z,7Z,10Z,13Z,16Z)) (SMP0078315); Cardiolipin Biosynthesis CL(18:0/18:1(11Z)/18:1(11Z)/22:5(7Z,10Z,13Z,16Z,19Z)) (SMP0078316); Cardiolipin Biosynthesis CL(18:0/18:1(11Z)/18:1(11Z)/22:6(4Z,7Z,10Z,13Z,16Z,19Z)) (SMP0078317); Cardiolipin Biosynthesis CL(18:0/18:1(11Z)/18:1(9Z)/16:0) (SMP0078318); Cardiolipin Biosynthesis CL(18:0/18:1(11Z)/18:1(9Z)/16:1(9Z)) (SMP0078319); Cardiolipin Biosynthesis CL(18:0/18:1(11Z)/18:1(9Z)/18:0) (SMP0078320); Cardiolipin Biosynthesis CL(18:0/18:1(11Z)/18:1(9Z)/18:1(11Z)) (SMP0078321); Cardiolipin Biosynthesis CL(18:0/18:1(11Z)/18:1(9Z)/18:1(9Z)) (SMP0078322); Cardiolipin Biosynthesis CL(18:0/18:1(11Z)/18:1(9Z)/18:2(9Z,12Z)) (SMP0078323); Cardiolipin Biosynthesis CL(18:0/18:1(11Z)/18:1(9Z)/20:4(5Z,8Z,11Z,14Z)) (SMP0078324); Cardiolipin Biosynthesis CL(18:0/18:1(11Z)/18:1(9Z)/22:5(4Z,7Z,10Z,13Z,16Z)) (SMP0078325); Cardiolipin Biosynthesis CL(18:0/18:1(11Z)/18:1(9Z)/22:5(7Z,10Z,13Z,16Z,19Z)) (SMP0078326); Cardiolipin Biosynthesis CL(18:0/18:1(11Z)/18:1(9Z)/22:6(4Z,7Z,10Z,13Z,16Z,19Z)) (SMP0078327); Cardiolipin Biosynthesis CL(18:0/18:1(11Z)/18:2(9Z,12Z)/18:0) (SMP0078328); Cardiolipin Biosynthesis CL(18:0/18:1(11Z)/18:2(9Z,12Z)/18:1(11Z)) (SMP0078329); Cardiolipin Biosynthesis CL(18:0/18:1(11Z)/18:2(9Z,12Z)/18:1(9Z)) (SMP0078330); Cardiolipin Biosynthesis CL(18:0/18:1(11Z)/18:2(9Z,12Z)/18:2(9Z,12Z)) (SMP0078331); Cardiolipin Biosynthesis CL(18:0/18:1(11Z)/20:4(5Z,8Z,11Z,14Z)/18:0) (SMP0078332); Cardiolipin Biosynthesis CL(18:0/18:1(11Z)/20:4(5Z,8Z,11Z,14Z)/18:1(11Z)) (SMP0078333); Cardiolipin Biosynthesis CL(18:0/18:1(11Z)/20:4(5Z,8Z,11Z,14Z)/18:1(9Z)) (SMP0078334); Cardiolipin Biosynthesis CL(18:0/18:1(11Z)/20:4(5Z,8Z,11Z,14Z)/20:4(5Z,8Z,11Z,14Z)) (SMP0078335); Cardiolipin Biosynthesis CL(18:0/18:1(11Z)/22:5(4Z,7Z,10Z,13Z,16Z)/18:0) (SMP0078336); Cardiolipin Biosynthesis CL(18:0/18:1(11Z)/22:5(4Z,7Z,10Z,13Z,16Z)/18:1(11Z)) (SMP0078337); Cardiolipin Biosynthesis CL(18:0/18:1(11Z)/22:5(4Z,7Z,10Z,13Z,16Z)/18:1(9Z)) (SMP0078338); Cardiolipin Biosynthesis CL(18:0/18:1(11Z)/22:5(4Z,7Z,10Z,13Z,16Z)/22:5(4Z,7Z,10Z,13Z,16Z)) (SMP0078339); Cardiolipin Biosynthesis CL(18:0/18:1(11Z)/22:5(4Z,7Z,10Z,13Z,16Z)/22:5(7Z,10Z,13Z,16Z,19Z)) (SMP0078340); Cardiolipin Biosynthesis CL(18:0/18:1(11Z)/22:5(7Z,10Z,13Z,16Z,19Z)/18:0) (SMP0078341); Cardiolipin Biosynthesis CL(18:0/18:1(11Z)/22:5(7Z,10Z,13Z,16Z,19Z)/18:1(11Z)) (SMP0078342); Cardiolipin Biosynthesis CL(18:0/18:1(11Z)/22:5(7Z,10Z,13Z,16Z,19Z)/18:1(9Z)) (SMP0078343); Cardiolipin Biosynthesis CL(18:0/18:1(11Z)/22:5(7Z,10Z,13Z,16Z,19Z)/22:5(4Z,7Z,10Z,13Z,16Z)) (SMP0078344); Cardiolipin Biosynthesis CL(18:0/18:1(11Z)/22:5(7Z,10Z,13Z,16Z,19Z)/22:5(7Z,10Z,13Z,16Z,19Z)) (SMP0078345); Cardiolipin Biosynthesis CL(18:0/18:1(11Z)/22:6(4Z,7Z,10Z,13Z,16Z,19Z)/18:0) (SMP0078346); Cardiolipin Biosynthesis CL(18:0/18:1(11Z)/22:6(4Z,7Z,10Z,13Z,16Z,19Z)/18:1(11Z)) (SMP0078347); Cardiolipin Biosynthesis CL(18:0/18:1(11Z)/22:6(4Z,7Z,10Z,13Z,16Z,19Z)/18:1(9Z)) (SMP0078348); Cardiolipin Biosynthesis CL(18:0/18:1(11Z)/22:6(4Z,7Z,10Z,13Z,16Z,19Z)/22:6(4Z,7Z,10Z,13Z,16Z,19Z)) (SMP0078349); Cardiolipin Biosynthesis CL(18:0/18:1(9Z)/16:1(9Z)/16:1(9Z)) (SMP0078350); Cardiolipin Biosynthesis CL(18:0/18:1(9Z)/16:1(9Z)/18:0) (SMP0078351); Cardiolipin Biosynthesis CL(18:0/18:1(9Z)/16:1(9Z)/18:1(11Z)) (SMP0078352); Cardiolipin Biosynthesis CL(18:0/18:1(9Z)/16:1(9Z)/18:1(9Z)) (SMP0078353); Cardiolipin Biosynthesis CL(18:0/18:1(9Z)/18:0/18:1(9Z)) (SMP0078354); Cardiolipin Biosynthesis CL(18:0/18:1(9Z)/18:0/18:2(9Z,12Z)) (SMP0078355); Cardiolipin Biosynthesis CL(18:0/18:1(9Z)/18:0/20:4(5Z,8Z,11Z,14Z)) (SMP0078356); Cardiolipin Biosynthesis CL(18:0/18:1(9Z)/18:0/22:5(4Z,7Z,10Z,13Z,16Z)) (SMP0078357); Cardiolipin Biosynthesis CL(18:0/18:1(9Z)/18:0/22:5(7Z,10Z,13Z,16Z,19Z)) (SMP0078358); Cardiolipin Biosynthesis CL(18:0/18:1(9Z)/18:0/22:6(4Z,7Z,10Z,13Z,16Z,19Z)) (SMP0078359); Cardiolipin Biosynthesis CL(18:0/18:1(9Z)/18:1(11Z)/16:0) (SMP0078360); Cardiolipin Biosynthesis CL(18:0/18:1(9Z)/18:1(11Z)/16:1(9Z)) (SMP0078361); Cardiolipin Biosynthesis CL(18:0/18:1(9Z)/18:1(11Z)/18:0) (SMP0078362); Cardiolipin Biosynthesis CL(18:0/18:1(9Z)/18:1(11Z)/18:1(11Z)) (SMP0078363); Cardiolipin Biosynthesis CL(18:0/18:1(9Z)/18:1(11Z)/18:1(9Z)) (SMP0078364); Cardiolipin Biosynthesis CL(18:0/18:1(9Z)/18:1(11Z)/18:2(9Z,12Z)) (SMP0078365); Cardiolipin Biosynthesis CL(18:0/18:1(9Z)/18:1(11Z)/20:4(5Z,8Z,11Z,14Z)) (SMP0078366); Cardiolipin Biosynthesis CL(18:0/18:1(9Z)/18:1(11Z)/22:5(4Z,7Z,10Z,13Z,16Z)) (SMP0078367); Cardiolipin Biosynthesis CL(18:0/18:1(9Z)/18:1(11Z)/22:5(7Z,10Z,13Z,16Z,19Z)) (SMP0078368); Cardiolipin Biosynthesis CL(18:0/18:1(9Z)/18:1(11Z)/22:6(4Z,7Z,10Z,13Z,16Z,19Z)) (SMP0078369); Cardiolipin Biosynthesis CL(18:0/18:1(9Z)/18:1(9Z)/16:0) (SMP0078370); Cardiolipin Biosynthesis CL(18:0/18:1(9Z)/18:1(9Z)/16:1(9Z)) (SMP0078371); Cardiolipin Biosynthesis CL(18:0/18:1(9Z)/18:1(9Z)/18:0) (SMP0078372); Cardiolipin Biosynthesis CL(18:0/18:1(9Z)/18:1(9Z)/18:1(11Z)) (SMP0078373); Cardiolipin Biosynthesis CL(18:0/18:1(9Z)/18:1(9Z)/18:1(9Z)) (SMP0078374); Cardiolipin Biosynthesis CL(18:0/18:1(9Z)/18:1(9Z)/18:2(9Z,12Z)) (SMP0078375); Cardiolipin Biosynthesis CL(18:0/18:1(9Z)/18:1(9Z)/20:4(5Z,8Z,11Z,14Z)) (SMP0078376); Cardiolipin Biosynthesis CL(18:0/18:1(9Z)/18:1(9Z)/22:5(4Z,7Z,10Z,13Z,16Z)) (SMP0078377); Cardiolipin Biosynthesis CL(18:0/18:1(9Z)/18:1(9Z)/22:5(7Z,10Z,13Z,16Z,19Z)) (SMP0078378); Cardiolipin Biosynthesis CL(18:0/18:1(9Z)/18:1(9Z)/22:6(4Z,7Z,10Z,13Z,16Z,19Z)) (SMP0078379); Cardiolipin Biosynthesis CL(18:0/18:1(9Z)/18:2(9Z,12Z)/18:0) (SMP0078380); Cardiolipin Biosynthesis CL(18:0/18:1(9Z)/18:2(9Z,12Z)/18:1(11Z)) (SMP0078381); Cardiolipin Biosynthesis CL(18:0/18:1(9Z)/18:2(9Z,12Z)/18:1(9Z)) (SMP0078382); Cardiolipin Biosynthesis CL(18:0/18:1(9Z)/18:2(9Z,12Z)/18:2(9Z,12Z)) (SMP0078383); Cardiolipin Biosynthesis CL(18:0/18:1(9Z)/20:4(5Z,8Z,11Z,14Z)/18:0) (SMP0078384); Cardiolipin Biosynthesis CL(18:0/18:1(9Z)/20:4(5Z,8Z,11Z,14Z)/18:1(11Z)) (SMP0078385); Cardiolipin Biosynthesis CL(18:0/18:1(9Z)/20:4(5Z,8Z,11Z,14Z)/18:1(9Z)) (SMP0078386); Cardiolipin Biosynthesis CL(18:0/18:1(9Z)/20:4(5Z,8Z,11Z,14Z)/20:4(5Z,8Z,11Z,14Z)) (SMP0078387); Cardiolipin Biosynthesis CL(18:0/18:1(9Z)/22:5(4Z,7Z,10Z,13Z,16Z)/18:0) (SMP0078388); Cardiolipin Biosynthesis CL(18:0/18:1(9Z)/22:5(4Z,7Z,10Z,13Z,16Z)/18:1(11Z)) (SMP0078389); Cardiolipin Biosynthesis CL(18:0/18:1(9Z)/22:5(4Z,7Z,10Z,13Z,16Z)/18:1(9Z)) (SMP0078390); Cardiolipin Biosynthesis CL(18:0/18:1(9Z)/22:5(4Z,7Z,10Z,13Z,16Z)/22:5(4Z,7Z,10Z,13Z,16Z)) (SMP0078391)

Protein: Phosphatidate cytidylyltransferase 2 (gene CDS2, UniProt A0JNC1, BMDBP00079) (part 5 of 16)